# Beta-adrenergic receptor kinases (βARKs)
Organism: Homo sapiens
Source: scConnect, family

Members (2):
1. GRK2, GRK3